Equation: protoviolaceinate + O2 + H(+) = proviolacein + CO2 + H2O
Left side:
- protoviolaceinate: CHEBI:90898; formula C21H14N3O3, charge -1; SMILES O=C([O-])c1[nH]c(-c2c[nH]c3ccc(O)cc23)cc1-c1c[nH]c2ccccc12
- O2 [dioxygen]: CHEBI:15379; formula O2, charge 0; SMILES O=O
- H(+) [hydron]: CHEBI:15378; formula H, charge 1; SMILES [H+]
Right side:
- proviolacein: CHEBI:131916; formula C20H13N3O2, charge 0; SMILES O=C1N=C(c2c[nH]c3ccc(O)cc23)C=C1c1c[nH]c2ccccc12
- CO2 [carbon dioxide]: CHEBI:16526; formula CO2, charge 0; SMILES O=C=O
- H2O [water]: CHEBI:15377; formula H2O, charge 0; SMILES O
Reaction SMILES (left to right): O=C([O-])C1=C(C2=CNC3=C2C=CC=C3)C=C(C2=CNC3=C2C=C(O)C=C3)N1.O=O.[H+]>>O=C1N=C(C2=CNC3=CC=C(O)C=C32)C=C1C1=CNC2=CC=CC=C21.O=C=O.[H]O[H]
Status: approved, chemically balanced.

Literature: PMID:21779844, PMID:17176066, PMID:17925955

Enzyme classification: EC 1.14.13.217, protodeoxyviolaceinate monooxygenase
Cross-references: MetaCyc RXN-13347
Comment: This reaction can occur spontaneously. RHEA:49756 part of RHEA:49748 RHEA:49756 part of RHEA:49752
Rhea entry RHEA:49756.
